MNXR184484: blood-group-substance endo-1,4-beta-galactosidase

Reaction: a B antigen (MNXM164448) + H2O (WATER) = alpha-D-galactosyl-(1->3)-[alpha-L-fucosyl(1->2)]-D-galactose (MNXM167775) + Alcohols (MNXM491162)
Not balanced or not checked.
Compounds:
- a B antigen (MNXM164448; metacycM:B-antigen), C18H31O15*, charge 0, SMILES [*]O[C@@H]1O[C@H](CO)[C@H](O)[C@H](O[C@H]2O[C@H](CO)[C@H](O)[C@H](O)[C@H]2O)[C@H]1O[C@H]1O[C@@H](C)[C@@H](O)[C@H](O)[C@@H]1O
- H2O (WATER; mnx:WATER), H2O, charge 0, SMILES [H]O[H]
- alpha-D-galactosyl-(1->3)-[alpha-L-fucosyl(1->2)]-D-galactose (MNXM167775; metacycM:CPD-19701), C18H32O15, charge 0, SMILES C[C@@H]1O[C@H](O[C@H]2C(O)O[C@H](CO)[C@H](O)[C@@H]2O[C@H]2O[C@H](CO)[C@H](O)[C@H](O)[C@H]2O)[C@@H](O)[C@@H](O)[C@@H]1O
- Alcohols (MNXM491162; seedM:cpd22318), HO*, charge 0, SMILES [*]O[H]
EC numbers: 3.2.1.102 (blood-group-substance endo-1,4-beta-galactosidase)

The same reaction in each source database:
- ModelSEED rxn42204: H2O + Galactosyl-fucosyl-galactosyl-R = Alcohols + alpha-D-galactosyl-(1->3)-[alpha-L-fucosyl(1->2)]-D-galactose
